Pathway figure: Proposed Atg1/myosin/Atg9 signalling pathway
Paper: Myosin drives autophagy in a pathway linking Atg1 to Atg9. Shani Bialik, et al. EMBO J. 2011 Feb 16;30(4):629-630. PMC3041959, F1
Automatic matches of the figure's words to Homo sapiens gene names (unchecked): TG, ACTG1, DAPK3, ACTC1, ACTA1, ULK1, MLC1, ACTA2, ACTB, ACTG2

Caption: Schematic of proposed Atg1/myosin/Atg9 signalling pathway. Upon activation by starvation, Atg1/Ulk1 phosphorylates and activates Sqa/ZIPk, which in turn phosphorylates Sqh/MLC to activate myosin II. Myosin drives trafficking of Atg9-containing membranes, which derive from fission of the trans-Golgi network (TGN), to the sites of autophagosome nucleation, the isolation membrane. Note that this model combines the data from Drosophila and human cells, and some details have not yet been confirmed in both organisms.
